# Panicovirus RNA-directed RNA polymerase
KEGG ortholog K26517
Symbol: ORF1
EC: 2.7.7.48

[Functional classification]
* KEGG Orthology (KO) > Brite Hierarchies > Viral protein families > Viral proteins
* Enzymes > 2. Transferases > 2.7  Transferring phosphorus-containing groups > 2.7.7  Nucleotidyltransferases > 2.7.7.48  RNA-directed RNA polymerase
* Viral proteins > +ssRNA viruses > Panicovirus

[Cross-references]
* GO: 0003968

[References]
* Turina M et al. Nucleotide sequence and infectivity of a full-length cDNA clone of panicum mosaic virus. Virology 241:141-55 (1998) PMID:9454725
* Batten JS et al. Panicovirus accumulation is governed by two membrane-associated proteins with a newly identified conserved motif that contributes to pathogenicity. Virol J 3:12 (2006) doi:10.1186/1743-422X-3-12
